KLKP1 (Homo sapiens): relations recorded in Comparative Toxicogenomics Database

KLKP1 is affected by aldehyde [PMID 25014914]; androgen [PMID 16541416]; aristolochic acid A [PMID 33212167]; benzo[a]pyrene [PMID 27901495]; cadmium atom [PMID 33559965].